Organism: Homo sapiens

Complexes listed under this subunit:
- HT_DM_Cluster505: COX5B, [this subunit], VARS2 [Compleat; PMID 22036573]

Subunit: VARS1